Inner membrane protein YqcE (yqcE, b2775, UniProt P77031)

Organism: Escherichia coli K-12 MG1655
General function: transmembrane transport

Gene Ontology
Function: integral component of membrane; plasma membrane; transmembrane transport